JADE2 (PHD finger protein 15)
Signalling relations curated in SPIKE. Organism: Homo sapiens.

Interacts with: PACSIN1 (Y2H) [PMID 20936779]